Complement-mediated hemolysis in cold agglutinin disease
Cold agglutinin disease. Sigbjørn Berentsen. Hematology Am Soc Hematol Educ Program. 2016 Dec 2;2016(1):226-231. PMC6142439, F2

Complement-mediated hemolysis in cold agglutinin disease. Antigen-bound CA on the cell surface binds C1q and initiates the classical complement pathway. C1 esterase activates C2 and C4, generating C3 convertase, which results in the cleavage of C3 to C3a and C3b. Upon warming to 37°C, CA detaches from the cell, allowing agglutinated erythrocytes to separate, whereas C3b remains bound. A proportion of the C3b-coated cells is sequestered by macrophages of the reticuloendothelial system, mainly in the liver. On the surface of the surviving RBCs, C3b is cleaved, leaving high numbers of C3d molecules on the cell surface. In some situations, complement activation may proceed beyond the C3b step with cleavage of C5, resulting in activation of the terminal pathway and intravascular hemolysis. C, complement protein. Reprinted from Berentsen and Sundic with permission.

Automatic matches of the figure's words to Homo sapiens gene names (unchecked): C2, C3, C5
